furan
organism not stated, Comparative Toxicogenomics Database, MeSH C039281

Interactions in context:
- CYP2E1 protein results in increased metabolism of furan (PMID 22240984, 24183702, 35750087)
- [CYP2E1 protein results in increased metabolism of furan] which results in increased chemical synthesis of malealdehyde (PMID 22240984, 24183702, 35750087)
